MIR200C (microRNA 200c)
Signalling relations curated in SPIKE. Organism: Homo sapiens.

Member of: mir-8 (family)
Downstream: MIR200C inhibits (-) ERRFI1. Luciferase activity assay [Adam 2009, PMID 19671845]
Downstream: MIR200C inhibits (-) ZEB1. phenotypic analysis of target gene [Burk 2008, PMID 18483486] [Hurteau 2009, PMID 19502803]